Reaction: H2O + Poly[(R)-3-hydroxybutanoate]n <-> Poly[(R)-3-hydroxybutanoate]n-x + Poly[(R)-3-hydroxybutanoate]x (SABIO-RK)

Acidovorax sp. sa1: hydroxybutyrate-dimer hydrolase (EC 3.1.1.22), Q9F1T8. Source: Roles of poly(3-hydroxybutyrate) depolymerase and 3HB-oligomer hydrolase in bacterial PHB metabolism (PMID 15170237).
  Poly[(R)-3-hydroxybutanoate]n + H2O => Poly[(R)-3-hydroxybutanoate]n-x + Poly[(R)-3-hydroxybutanoate]x; rate law Michaelis-Menten; pH 8, 30 °C; Vmax 0.002167 mol s^-1 g^-1, concentration(Poly[(R)-3-hydroxybutanoate]n) 0.0001 to 0.002 M, concentration(unknown compound) 0.025 mg/ml, Km(Poly[(R)-3-hydroxybutanoate]n) 0.0012 M
Acidovorax sp. sa1: poly(3-hydroxybutyrate) depolymerase (EC 3.1.1.75). Source: Roles of poly(3-hydroxybutyrate) depolymerase and 3HB-oligomer hydrolase in bacterial PHB metabolism (PMID 15170237).
  Poly[(R)-3-hydroxybutanoate]n + H2O => Poly[(R)-3-hydroxybutanoate]n-x + Poly[(R)-3-hydroxybutanoate]x; rate law Michaelis-Menten; pH 7.5, 30 °C; concentration(Poly[(R)-3-hydroxybutanoate]n) 0.0001 to 0.002 M, concentration(unknown compound) 0.025 mg/ml, Vmax 0.0002333 mol s^-1 g^-1, Km(Poly[(R)-3-hydroxybutanoate]n) 0.00084 M
  H2O + Poly[(R)-3-hydroxybutanoate]n => Poly[(R)-3-hydroxybutanoate]n-x + Poly[(R)-3-hydroxybutanoate]x; rate law Michaelis-Menten; pH 7.5, 30 °C; concentration(unknown compound) 0.025 mg/ml, Vmax 0.004 mol s^-1 g^-1, concentration(Poly[(R)-3-hydroxybutanoate]n) 0.0001 to 0.002 M, Km(Poly[(R)-3-hydroxybutanoate]n) 0.00067 M
  H2O + Poly[(R)-3-hydroxybutanoate]n => Poly[(R)-3-hydroxybutanoate]x + Poly[(R)-3-hydroxybutanoate]n-x; rate law Michaelis-Menten; pH 7.5, 30 °C; concentration(unknown compound) 0.025 mg/ml, Vmax 0.004167 mol s^-1 g^-1, concentration(Poly[(R)-3-hydroxybutanoate]n) 0.0001 to 0.002 M, Km(Poly[(R)-3-hydroxybutanoate]n) 0.00056 M
  H2O + Poly[(R)-3-hydroxybutanoate]n => Poly[(R)-3-hydroxybutanoate]n-x + Poly[(R)-3-hydroxybutanoate]x; rate law Michaelis-Menten; pH 7.5, 30 °C; Vmax 0.004667 mol s^-1 g^-1, concentration(unknown compound) 0.025 mg/ml, concentration(Poly[(R)-3-hydroxybutanoate]n) 0.0001 to 0.002 M, Km(Poly[(R)-3-hydroxybutanoate]n) 0.00034 M
  H2O + Poly[(R)-3-hydroxybutanoate]n => Poly[(R)-3-hydroxybutanoate]n-x + Poly[(R)-3-hydroxybutanoate]x; rate law Michaelis-Menten; pH 7.5, 30 °C; concentration(Poly[(R)-3-hydroxybutanoate]n) 0.0001 to 0.002 M, concentration(unknown compound) 0.025 mg/ml, Km(Poly[(R)-3-hydroxybutanoate]n) 0.00036 M, Vmax 0.004167 mol s^-1 g^-1
Burkholderia pickettii: hydroxybutyrate-dimer hydrolase (EC 3.1.1.22), Q9X6X9. Source: Roles of poly(3-hydroxybutyrate) depolymerase and 3HB-oligomer hydrolase in bacterial PHB metabolism (PMID 15170237).
  H2O + Poly[(R)-3-hydroxybutanoate]n => Poly[(R)-3-hydroxybutanoate]n-x + Poly[(R)-3-hydroxybutanoate]x; rate law Michaelis-Menten; pH 8, 30 °C; concentration(unknown compound) 0.025 mg/ml, Vmax 0.0006167 mol s^-1 g^-1, Km(Poly[(R)-3-hydroxybutanoate]n) 0.00095 M, concentration(Poly[(R)-3-hydroxybutanoate]n) 0.0001 to 0.002 M
  H2O + Poly[(R)-3-hydroxybutanoate]n => Poly[(R)-3-hydroxybutanoate]n-x + Poly[(R)-3-hydroxybutanoate]x; rate law Michaelis-Menten; pH 8, 30 °C; Vmax 0.0007 mol s^-1 g^-1, concentration(unknown compound) 0.025 mg/ml, Km(Poly[(R)-3-hydroxybutanoate]n) 0.00083 M, concentration(Poly[(R)-3-hydroxybutanoate]n) 0.0001 to 0.002 M
  H2O + Poly[(R)-3-hydroxybutanoate]n => Poly[(R)-3-hydroxybutanoate]x + Poly[(R)-3-hydroxybutanoate]n-x; rate law Michaelis-Menten; pH 8, 30 °C; Vmax 0.00095 mol s^-1 g^-1, Km(Poly[(R)-3-hydroxybutanoate]n) 0.00088 M, concentration(Poly[(R)-3-hydroxybutanoate]n) 0.0001 to 0.002 M, concentration(unknown compound) 0.025 mg/ml
  Poly[(R)-3-hydroxybutanoate]n + H2O => Poly[(R)-3-hydroxybutanoate]n-x + Poly[(R)-3-hydroxybutanoate]x; rate law Michaelis-Menten; pH 8, 30 °C; concentration(Poly[(R)-3-hydroxybutanoate]n) 0.0001 to 0.002 M, Km(Poly[(R)-3-hydroxybutanoate]n) 0.00086 M, Vmax 0.0006833 mol s^-1 g^-1, concentration(unknown compound) 0.025 mg/ml
  Poly[(R)-3-hydroxybutanoate]n + H2O => Poly[(R)-3-hydroxybutanoate]x + Poly[(R)-3-hydroxybutanoate]n-x; rate law Michaelis-Menten; pH 8, 30 °C; concentration(Poly[(R)-3-hydroxybutanoate]n) 0.0001 to 0.002 M, concentration(unknown compound) 0.025 mg/ml, Vmax 0.0006833 mol s^-1 g^-1, Km(Poly[(R)-3-hydroxybutanoate]n) 0.00072 M
  H2O + Poly[(R)-3-hydroxybutanoate]n => Poly[(R)-3-hydroxybutanoate]n-x + Poly[(R)-3-hydroxybutanoate]x; rate law Michaelis-Menten; pH 8, 30 °C; concentration(Poly[(R)-3-hydroxybutanoate]n) 0.0001 to 0.002 M, Vmax 0.0007 mol s^-1 g^-1, concentration(unknown compound) 0.025 mg/ml, Km(Poly[(R)-3-hydroxybutanoate]n) 0.00062 M
Burkholderia pickettii: poly(3-hydroxybutyrate) depolymerase (EC 3.1.1.75), P12625. Source: Roles of poly(3-hydroxybutyrate) depolymerase and 3HB-oligomer hydrolase in bacterial PHB metabolism (PMID 15170237).
  H2O + Poly[(R)-3-hydroxybutanoate]n => Poly[(R)-3-hydroxybutanoate]n-x + Poly[(R)-3-hydroxybutanoate]x; rate law Michaelis-Menten; pH 7.5, 30 °C; concentration(Poly[(R)-3-hydroxybutanoate]n) 0.0001 to 0.002 M, Vmax 0.0001533 mol s^-1 g^-1, Km(Poly[(R)-3-hydroxybutanoate]n) 0.00064 M, concentration(unknown compound) 0.025 mg/ml
  H2O + Poly[(R)-3-hydroxybutanoate]n => Poly[(R)-3-hydroxybutanoate]n-x + Poly[(R)-3-hydroxybutanoate]x; rate law Michaelis-Menten; pH 7.5, 30 °C; Km(Poly[(R)-3-hydroxybutanoate]n) 0.00037 M, concentration(unknown compound) 0.025 mg/ml, concentration(Poly[(R)-3-hydroxybutanoate]n) 0.0001 to 0.002 M, Vmax 0.004667 mol s^-1 g^-1
  H2O + Poly[(R)-3-hydroxybutanoate]n => Poly[(R)-3-hydroxybutanoate]n-x + Poly[(R)-3-hydroxybutanoate]x; rate law Michaelis-Menten; pH 7.5, 30 °C; concentration(Poly[(R)-3-hydroxybutanoate]n) 0.0001 to 0.002 M, Km(Poly[(R)-3-hydroxybutanoate]n) 0.00048 M, concentration(unknown compound) 0.025 mg/ml, Vmax 0.005333 mol s^-1 g^-1
  Poly[(R)-3-hydroxybutanoate]n + H2O => Poly[(R)-3-hydroxybutanoate]x + Poly[(R)-3-hydroxybutanoate]n-x; rate law Michaelis-Menten; pH 7.5, 30 °C; Km(Poly[(R)-3-hydroxybutanoate]n) 0.00072 M, concentration(Poly[(R)-3-hydroxybutanoate]n) 0.0001 to 0.002 M, concentration(unknown compound) 0.025 mg/ml, Vmax 0.005833 mol s^-1 g^-1
  Poly[(R)-3-hydroxybutanoate]n + H2O => Poly[(R)-3-hydroxybutanoate]n-x + Poly[(R)-3-hydroxybutanoate]x; rate law Michaelis-Menten; pH 7.5, 30 °C; concentration(Poly[(R)-3-hydroxybutanoate]n) 0.0001 to 0.002 M, Km(Poly[(R)-3-hydroxybutanoate]n) 0.00062 M, concentration(unknown compound) 0.025 mg/ml, Vmax 0.0055 mol s^-1 g^-1
Cupriavidus necator: hydroxybutyrate-dimer hydrolase (EC 3.1.1.22), phaZ2 (Q0K9H3). Source: Roles of poly(3-hydroxybutyrate) depolymerase and 3HB-oligomer hydrolase in bacterial PHB metabolism (PMID 15170237).
  H2O + Poly[(R)-3-hydroxybutanoate]n => Poly[(R)-3-hydroxybutanoate]x + Poly[(R)-3-hydroxybutanoate]n-x; rate law Michaelis-Menten; recombinant; pH 8, 30 °C; Vmax 0.0009833 mol s^-1 g^-1, concentration(unknown compound) 0.025 mg/ml, concentration(Poly[(R)-3-hydroxybutanoate]n) 0.0001 to 0.002 M, Km(Poly[(R)-3-hydroxybutanoate]n) 0.00033 M
  H2O + Poly[(R)-3-hydroxybutanoate]n => Poly[(R)-3-hydroxybutanoate]n-x + Poly[(R)-3-hydroxybutanoate]x; rate law Michaelis-Menten; recombinant; pH 8, 30 °C; Vmax 0.0009 mol s^-1 g^-1, Km(Poly[(R)-3-hydroxybutanoate]n) 0.00011 M, concentration(Poly[(R)-3-hydroxybutanoate]n) 0.0001 to 0.002 M, concentration(unknown compound) 0.025 mg/ml
  Poly[(R)-3-hydroxybutanoate]n + H2O => Poly[(R)-3-hydroxybutanoate]x + Poly[(R)-3-hydroxybutanoate]n-x; rate law Michaelis-Menten; recombinant; pH 8, 30 °C; concentration(unknown compound) 0.025 mg/ml, Vmax 0.0008333 mol s^-1 g^-1, concentration(Poly[(R)-3-hydroxybutanoate]n) 0.0001 to 0.002 M, Km(Poly[(R)-3-hydroxybutanoate]n) 0.00015 M
  H2O + Poly[(R)-3-hydroxybutanoate]n => Poly[(R)-3-hydroxybutanoate]x + Poly[(R)-3-hydroxybutanoate]n-x; rate law Michaelis-Menten; recombinant; pH 8, 30 °C; concentration(unknown compound) 0.025 mg/ml, concentration(Poly[(R)-3-hydroxybutanoate]n) 0.0001 to 0.002 M, Vmax 0.001 mol s^-1 g^-1, Km(Poly[(R)-3-hydroxybutanoate]n) 0.0002 M
  H2O + Poly[(R)-3-hydroxybutanoate]n => Poly[(R)-3-hydroxybutanoate]n-x + Poly[(R)-3-hydroxybutanoate]x; rate law Michaelis-Menten; recombinant; pH 8, 30 °C; concentration(Poly[(R)-3-hydroxybutanoate]n) 0.0001 to 0.002 M, Km(Poly[(R)-3-hydroxybutanoate]n) 0.00014 M, Vmax 0.0009833 mol s^-1 g^-1, concentration(unknown compound) 0.025 mg/ml
  H2O + Poly[(R)-3-hydroxybutanoate]n => Poly[(R)-3-hydroxybutanoate]x + Poly[(R)-3-hydroxybutanoate]n-x; rate law Michaelis-Menten; recombinant; pH 8, 30 °C; concentration(Poly[(R)-3-hydroxybutanoate]n) 0.0001 to 0.002 M, concentration(unknown compound) 0.025 mg/ml, Vmax 0.001 mol s^-1 g^-1, Km(Poly[(R)-3-hydroxybutanoate]n) 0.00025 M
Cupriavidus necator: poly(3-hydroxybutyrate) depolymerase (EC 3.1.1.75), phaZre (O87189). Source: Roles of poly(3-hydroxybutyrate) depolymerase and 3HB-oligomer hydrolase in bacterial PHB metabolism (PMID 15170237).
  H2O + Poly[(R)-3-hydroxybutanoate]n => Poly[(R)-3-hydroxybutanoate]x + Poly[(R)-3-hydroxybutanoate]n-x; rate law Michaelis-Menten; recombinant; pH 7.5, 30 °C; Vmax 4.5e-05 mol s^-1 g^-1, Km(Poly[(R)-3-hydroxybutanoate]n) 0.0097 M, concentration(unknown compound) 0.025 mg/ml, concentration(Poly[(R)-3-hydroxybutanoate]n) 0.0001 to 0.002 M
  H2O + Poly[(R)-3-hydroxybutanoate]n => Poly[(R)-3-hydroxybutanoate]x + Poly[(R)-3-hydroxybutanoate]n-x; rate law Michaelis-Menten; recombinant; pH 7.5, 30 °C; Vmax 0.0001467 mol s^-1 g^-1, concentration(Poly[(R)-3-hydroxybutanoate]n-x) 0.0001 to 0.002 M, Km(Poly[(R)-3-hydroxybutanoate]n-x) 0.0031 M, concentration(unknown compound) 0.025 mg/ml
  Poly[(R)-3-hydroxybutanoate]n + H2O => Poly[(R)-3-hydroxybutanoate]x + Poly[(R)-3-hydroxybutanoate]n-x; rate law Michaelis-Menten; recombinant; pH 7.5, 30 °C; concentration(Poly[(R)-3-hydroxybutanoate]n) 0.0001 to 0.002 M, concentration(unknown compound) 0.025 mg/ml, Km(Poly[(R)-3-hydroxybutanoate]n) 0.0013 M, Vmax 0.0001533 mol s^-1 g^-1
  Poly[(R)-3-hydroxybutanoate]n + H2O => Poly[(R)-3-hydroxybutanoate]x + Poly[(R)-3-hydroxybutanoate]n-x; rate law Michaelis-Menten; recombinant; pH 7.5, 30 °C; concentration(unknown compound) 0.025 mg/ml, concentration(Poly[(R)-3-hydroxybutanoate]n) 0.0001 to 0.002 M, Km(Poly[(R)-3-hydroxybutanoate]n) 0.0046 M, Vmax 5.667e-05 mol s^-1 g^-1
Cupriavidus necator: poly(3-hydroxybutyrate) depolymerase (EC 3.1.1.75), phaZ2 (Q0K9H3). Source: Purification and properties of an intracellular 3-hydroxybutyrate-oligomer hydrolase (PhaZ2) in Ralstonia eutropha H16 and its identification as a novel intracellular poly(3-hydroxybutyrate) depolymerase (PMID 12775684).
  Poly[(R)-3-hydroxybutanoate]n-x + H2O => Poly[(R)-3-hydroxybutanoate]n-x + Poly[(R)-3-hydroxybutanoate]x; recombinant; pH 8.5, 30 °C; Km(Poly[(R)-3-hydroxybutanoate]n-x) 0.00033 M, Vmax/Km(Poly[(R)-3-hydroxybutanoate]n-x) 3 l g^-1 s^-1, concentration(Poly[(R)-3-hydroxybutanoate]n-x) 0 to 0.01 M, Vmax 0.0009833 mol s^-1 g^-1
  H2O + Poly[(R)-3-hydroxybutanoate]n-x => Poly[(R)-3-hydroxybutanoate]x + Poly[(R)-3-hydroxybutanoate]n-x; recombinant; pH 8.5, 30 °C; Vmax 0.0008333 mol s^-1 g^-1, Km(Poly[(R)-3-hydroxybutanoate]n-x) 0.00015 M, Vmax/Km(Poly[(R)-3-hydroxybutanoate]n-x) 5.5 l g^-1 s^-1, concentration(Poly[(R)-3-hydroxybutanoate]n-x) 0 to 0.01 M
  H2O + Poly[(R)-3-hydroxybutanoate]n-x => Poly[(R)-3-hydroxybutanoate]n-x + Poly[(R)-3-hydroxybutanoate]x; recombinant; pH 8.5, 30 °C; Km(Poly[(R)-3-hydroxybutanoate]n-x) 0.0002 M, concentration(Poly[(R)-3-hydroxybutanoate]n-x) 0 to 0.01 M, Vmax/Km(Poly[(R)-3-hydroxybutanoate]n-x) 5 l g^-1 s^-1, Vmax 0.001 mol s^-1 g^-1
  Poly[(R)-3-hydroxybutanoate]n-x + H2O => Poly[(R)-3-hydroxybutanoate]x + Poly[(R)-3-hydroxybutanoate]n-x; recombinant; pH 8.5, 30 °C; Vmax/Km(Poly[(R)-3-hydroxybutanoate]n-x) 7 l g^-1 s^-1, Vmax 0.0009833 mol s^-1 g^-1, concentration(Poly[(R)-3-hydroxybutanoate]n-x) 0 to 0.01 M, Km(Poly[(R)-3-hydroxybutanoate]n-x) 0.00014 M
  Poly[(R)-3-hydroxybutanoate]n-x + H2O => Poly[(R)-3-hydroxybutanoate]x + Poly[(R)-3-hydroxybutanoate]n-x; recombinant; pH 8.5, 30 °C; Vmax 0.001 mol s^-1 g^-1, concentration(Poly[(R)-3-hydroxybutanoate]n-x) 0 to 0.01 M, Vmax/Km(Poly[(R)-3-hydroxybutanoate]n-x) 4 l g^-1 s^-1, Km(Poly[(R)-3-hydroxybutanoate]n-x) 0.00025 M